Equation: 2,5-dioxopentanoate + NADP(+) + H2O = 2-oxoglutarate + NADPH + 2 H(+)
Left side:
- 2,5-dioxopentanoate: CHEBI:58136; formula C5H5O4, charge -1; SMILES O=CCCC(=O)C(=O)[O-]
- NADP(+) [NADP(3−)]: CHEBI:58349; formula C21H25N7O17P3, charge -3; SMILES NC(=O)c1ccc[n+]([C@@H]2O[C@H](COP(=O)([O-])OP(=O)([O-])OC[C@H]3O[C@@H](n4cnc5c(N)ncnc54)[C@H](OP(=O)([O-])[O-])[C@@H]3O)[C@@H](O)[C@H]2O)c1
- H2O [water]: CHEBI:15377; formula H2O, charge 0; SMILES O
Right side:
- 2-oxoglutarate [2-oxoglutarate(2−)]: CHEBI:16810; formula C5H4O5, charge -2; SMILES O=C([O-])CCC(=O)C(=O)[O-]
- NADPH [NADPH(4−)]: CHEBI:57783; formula C21H26N7O17P3, charge -4; SMILES NC(=O)C1=CN([C@@H]2O[C@H](COP(=O)([O-])OP(=O)([O-])OC[C@H]3O[C@@H](n4cnc5c(N)ncnc54)[C@H](OP(=O)([O-])[O-])[C@@H]3O)[C@@H](O)[C@H]2O)C=CC1
- 2 x H(+) [hydron]: CHEBI:15378; formula H, charge 1; SMILES [H+]
Reaction SMILES (left to right): [H]C(=O)CCC(=O)C(=O)[O-].NC(=O)C1=CC=C[N+]([C@@H]2O[C@H](COP(=O)([O-])OP(=O)([O-])OC[C@H]3O[C@@H](N4C=NC5=C4N=CN=C5N)[C@H](OP(=O)([O-])[O-])[C@@H]3O)[C@@H](O)[C@H]2O)=C1.[H]O[H]>>O=C([O-])CCC(=O)C(=O)[O-].NC(=O)C1=CN([C@@H]2O[C@H](COP(=O)([O-])OP(=O)([O-])OC[C@H]3O[C@@H](N4C=NC5=C4N=CN=C5N)[C@H](OP(=O)([O-])[O-])[C@@H]3O)[C@@H](O)[C@H]2O)C=CC1.[H+].[H+]
Status: approved, chemically balanced.
Specific form of: an aldehyde + NADP(+) + H2O = a carboxylate + NADPH + 2 H(+) (RHEA:11888)

Enzymes curated in Swiss-Prot (9 proteins, 7 organisms):
- Acinetobacter baylyi (strain ATCC 33305 / BD413 / ADP1): ACIAD0131 (Q6FFQ0; experimental; PMID:18364348)
- Azospirillum brasilense: LhpG (Q08IB7; experimental; PMID:17202142); (Q08IC0; experimental; PMID:17202142); araE (Q1JUP4; experimental; PMID:16835232)
- Bacillus subtilis (strain 168): gucD (P42236; experimental; PMID:17202142)
- Haloferax volcanii (strain ATCC 29605 / DSM 3757 / JCM 8879 / NBRC 14742 / NCIMB 2012 / VKM B-1768 / DS2) (Halobacterium volcanii): xacF (D4GP41; experimental; PMID:19584053)
- Saccharolobus solfataricus (strain ATCC 35092 / DSM 1617 / JCM 11322 / P2) (Sulfolobus solfataricus): dopDH (Q97UA1; experimental; PMID:16849334)
- Cupriavidus necator (strain ATCC 17699 / DSM 428 / KCTC 22496 / NCIMB 10442 / H16 / Stanier 337) (Ralstonia eutropha): kgsD (Q0K4R1; physiological direction left-to-right; by similarity; PMID:31917558)
- Pseudomonas aeruginosa (strain ATCC 15692 / DSM 22644 / CIP 104116 / JCM 14847 / LMG 12228 / 1C / PRS 101 / PAO1): PA2217 (Q9I1Q0; by similarity)

Literature: PMID:18364348, PMID:16835232, PMID:19584053

Enzyme classification: EC 1.2.1.26, 2,5-dioxovalerate dehydrogenase
Gene Ontology function: GO:0047533 2,5-dioxovalerate dehydrogenase (NADP+) activity
Cross-references: MetaCyc 25-DIOXOVALERATE-DEHYDROGENASE-RXN; KEGG R00264
Rhea entry RHEA:11296.
